Class: catalytic receptor

Ligands:
GSK3008348 (antagonist; pKd 10.8; human; PMID 27501918)
MK-0429 (antagonist; pIC50 7.1; human; PMID 14561098)
bexotegrast (antagonist, selective; pIC50 5.5; human; PMID 34666752)

Target: integrin, alpha V subunit
Family: Integrins
Genes: human ITGAV; mouse Itgav; rat Itgav